The positive loop between mir-16 and LIN-12
Impact of tiny miRNAs on cancers. Wei Liu, et al. World J Gastroenterol. 2007 Jan 28;13(4):497-502. PMC4065969, F2

The positive loop between mir-16 and LIN-12. Exogenous signal activates LIN-12/Notch signaling pathway, which promotes the transcription of mir-61. Overexpression of mir-61 inhibits the activity of VAV-1 (purple) that reduces the activity of LIN-12 (pink), where LIN-12, mir-61, and VAV-1 form a feedback loop that helps maximize LIN-12 activity.
